# Pirenzepine
KEGG drug group DG00026

Class:
* Neuropsychiatric agent
* DG01491 Muscarinic cholinergic receptor antagonist
* Gastrointestinal agent
* DG01975 Agents for peptic ulcer

Members:
* Pirenzepine (USAN/INN)  Pirenzepine hydrochloride (USAN)  Pirenzepine hydrochloride hydrate (JP18) <JP>

Comment:
* ATC code: A02BX03
